Curated chemical-gene interactions, Comparative Toxicogenomics Database
Organism: Drosophila melanogaster

Interactions in context:
- AMON gene mutant form affects the susceptibility to [lead acetate results in increased abundance of the compound] (PMID 26859824)
- ASTA-R1 gene mutant form results in decreased susceptibility to [lead acetate results in increased abundance of the compound] (PMID 26859824)
- ASTA-R1 gene SNP affects the susceptibility to [lead acetate results in increased abundance of the compound] (PMID 26859824)
- BAB1 gene mutant form results in increased susceptibility to [lead acetate results in increased abundance of the compound] (PMID 26859824)
- BEAT-IB gene mutant form affects the susceptibility to [lead acetate results in increased abundance of the compound] (PMID 26859824)
- CAP gene mutant form results in increased susceptibility to [lead acetate results in increased abundance of the compound] (PMID 26859824)
- CAPAR protein affects the reaction [[[lead acetate results in increased abundance of the compound] which co-treated with Oxalic Acid] results in increased secretion of Calcium Oxalate] (PMID 39153536)
- [lead acetate results in increased abundance of the compound] which results in decreased activity of CAT protein (PMID 34560124)
- [lead acetate results in increased abundance of the compound] which results in decreased expression of CAT mRNA (PMID 34560124)
- DPR8 gene SNP affects the susceptibility to [lead acetate results in increased abundance of the compound] (PMID 26859824)
- DRD gene mutant form results in increased susceptibility to [lead acetate results in increased abundance of the compound] (PMID 26859824)
- DRD gene SNP affects the susceptibility to [lead acetate results in increased abundance of the compound] (PMID 26859824)
- EVI5 gene mutant form results in increased susceptibility to [lead acetate results in increased abundance of the compound] (PMID 26859824)
- EVI5 gene SNP affects the susceptibility to [lead acetate results in increased abundance of the compound] (PMID 26859824)
- FS(1)YB gene SNP affects the susceptibility to [lead acetate results in increased abundance of the compound] (PMID 26859824)
- ILP2 gene SNP affects the susceptibility to [lead acetate results in increased abundance of the compound] (PMID 26859824)
- ILP3 gene SNP affects the susceptibility to [lead acetate results in increased abundance of the compound] (PMID 26859824)
- LNCRNA:CR44190 gene SNP affects the susceptibility to [lead acetate results in increased abundance of the compound] (PMID 26859824)
- MIRR gene mutant form results in increased susceptibility to [lead acetate results in increased abundance of the compound] (PMID 26859824)
- NETB gene SNP affects the susceptibility to [lead acetate results in increased abundance of the compound] (PMID 26859824)
- PDFR gene SNP affects the susceptibility to [lead acetate results in increased abundance of the compound] (PMID 26859824)
- PKC53E gene mutant form results in increased susceptibility to [lead acetate results in increased abundance of the compound] (PMID 26859824)
- PTP99A gene mutant form affects the susceptibility to [lead acetate results in increased abundance of the compound] (PMID 26859824)
- PTP99A gene SNP affects the susceptibility to [lead acetate results in increased abundance of the compound] (PMID 26859824)
- RSH gene mutant form results in increased susceptibility to [lead acetate results in increased abundance of the compound] (PMID 26859824)
- SNAP25 gene SNP affects the susceptibility to [lead acetate results in increased abundance of the compound] (PMID 26859824)
- [lead acetate results in increased abundance of the compound] which results in decreased expression of SOD1 mRNA (PMID 34560124)
- SPOCK protein alternative form affects the reaction [[[lead acetate results in increased abundance of the compound] which co-treated with Oxalic Acid] results in increased secretion of Calcium Oxalate] (PMID 39153536)
- SPR gene SNP affects the susceptibility to [lead acetate results in increased abundance of the compound] (PMID 26859824)
- TEN-A gene mutant form affects the susceptibility to [lead acetate results in increased abundance of the compound] (PMID 26859824)
- ZORMIN gene mutant form results in increased susceptibility to [lead acetate results in increased abundance of the compound] (PMID 26859824)

Effects on cell and tissue processes:
- AMON gene mutant form affects the reaction [[lead acetate results in increased abundance of the compound] which affects adult walking behavior], in Nervous System (PMID 26859824)
- BEAT-IB gene mutant form affects the reaction [[lead acetate results in increased abundance of the compound] which affects adult walking behavior], in Nervous System (PMID 26859824)
- [lead acetate results in increased abundance of the compound] which affects adult walking behavior, in Nervous System (PMID 26859824)
- PTP99A gene mutant form affects the reaction [[lead acetate results in increased abundance of the compound] which affects adult walking behavior], in Nervous System (PMID 26859824)
- PTP99A gene SNP affects the reaction [[lead acetate results in increased abundance of the compound] which affects adult walking behavior], in Nervous System (PMID 26859824)
- SNAP25 gene SNP affects the reaction [[lead acetate results in increased abundance of the compound] which affects adult walking behavior], in Nervous System (PMID 26859824)
- TEN-A gene mutant form affects the reaction [[lead acetate results in increased abundance of the compound] which affects adult walking behavior], in Nervous System (PMID 26859824)
- CAT protein affects the reaction [[lead acetate results in increased abundance of the compound] which results in increased apoptotic process], in Brain (PMID 34560124)
- [lead acetate results in increased abundance of the compound] which results in increased apoptotic process, in Brain (PMID 34560124)
- SOD1 protein affects the reaction [[lead acetate results in increased abundance of the compound] which results in increased apoptotic process], in Brain (PMID 34560124)
- CAT protein affects the reaction [[lead acetate results in increased abundance of the compound] which results in increased cellular response to DNA damage stimulus], in Brain (PMID 34560124)
- [lead acetate results in increased abundance of the compound] which results in increased cellular response to DNA damage stimulus, in Brain (PMID 34560124)
- SOD1 protein affects the reaction [[lead acetate results in increased abundance of the compound] which results in increased cellular response to DNA damage stimulus], in Brain (PMID 34560124)
- CAT protein affects the reaction [[[lead acetate results in increased abundance of the compound] which affects lipid catabolic process] which results in increased abundance of Lipid Peroxides], in Brain (PMID 34560124)
- [lead acetate results in increased abundance of the compound] which affects lipid catabolic process, in Brain (PMID 34560124)
- [[lead acetate results in increased abundance of the compound] which affects lipid catabolic process] which results in increased abundance of Lipid Peroxides, in Brain (PMID 34560124)
- SOD1 protein affects the reaction [[[lead acetate results in increased abundance of the compound] which affects lipid catabolic process] which results in increased abundance of Lipid Peroxides], in Brain (PMID 34560124)
- CAT protein affects the reaction [[[lead acetate co-treated with the compound] affects reactive oxygen species metabolic process] which results in increased abundance of Reactive Oxygen Species], in Brain (PMID 34560124)
- [[lead acetate co-treated with the compound] affects reactive oxygen species metabolic process] which results in increased abundance of Reactive Oxygen Species, in Brain (PMID 34560124)
- [lead acetate results in increased abundance of the compound] which affects reactive oxygen species metabolic process, in Brain (PMID 34560124)
- SOD1 protein affects the reaction [[[lead acetate co-treated with the compound] affects reactive oxygen species metabolic process] which results in increased abundance of Reactive Oxygen Species], in Brain (PMID 34560124)
- ASTA-R1 gene mutant form inhibits the reaction [[lead acetate results in increased abundance of the compound] which affects regulation of eclosion], in Embryo, Nonmammalian (PMID 26859824)
- BAB1 gene mutant form promotes the reaction [[lead acetate results in increased abundance of the compound] which affects regulation of eclosion], in Embryo, Nonmammalian (PMID 26859824)
- CAP gene mutant form promotes the reaction [[lead acetate results in increased abundance of the compound] which affects regulation of eclosion], in Embryo, Nonmammalian (PMID 26859824)
- DPR8 gene SNP affects the reaction [[lead acetate results in increased abundance of the compound] which affects regulation of eclosion], in Embryo, Nonmammalian (PMID 26859824)
- DRD gene mutant form promotes the reaction [[lead acetate results in increased abundance of the compound] which affects regulation of eclosion], in Embryo, Nonmammalian (PMID 26859824)
- DRD gene SNP affects the reaction [[lead acetate results in increased abundance of the compound] which affects regulation of eclosion], in Embryo, Nonmammalian (PMID 26859824)
- EVI5 gene mutant form promotes the reaction [[lead acetate results in increased abundance of the compound] which affects regulation of eclosion], in Embryo, Nonmammalian (PMID 26859824)
- FS(1)YB gene SNP affects the reaction [[lead acetate results in increased abundance of the compound] which affects regulation of eclosion], in Embryo, Nonmammalian (PMID 26859824)
- [lead acetate results in increased abundance of the compound] which affects regulation of eclosion, in Embryo, Nonmammalian (PMID 26859824)
- MIRR gene mutant form promotes the reaction [[lead acetate results in increased abundance of the compound] which affects regulation of eclosion], in Embryo, Nonmammalian (PMID 26859824)
- NETB gene SNP affects the reaction [[lead acetate results in increased abundance of the compound] which affects regulation of eclosion], in Embryo, Nonmammalian (PMID 26859824)
- PDFR gene SNP affects the reaction [[lead acetate results in increased abundance of the compound] which affects regulation of eclosion], in Embryo, Nonmammalian (PMID 26859824)
- PKC53E gene mutant form promotes the reaction [[lead acetate results in increased abundance of the compound] which affects regulation of eclosion], in Embryo, Nonmammalian (PMID 26859824)
- PTP99A gene SNP affects the reaction [[lead acetate results in increased abundance of the compound] which affects regulation of eclosion], in Embryo, Nonmammalian (PMID 26859824)
- RSH gene mutant form promotes the reaction [[lead acetate results in increased abundance of the compound] which affects regulation of eclosion], in Embryo, Nonmammalian (PMID 26859824)
- ZORMIN gene mutant form promotes the reaction [[lead acetate results in increased abundance of the compound] which affects regulation of eclosion], in Embryo, Nonmammalian (PMID 26859824)
- [lead acetate results in increased abundance of the compound] which results in decreased superoxide dismutase activity, in Brain (PMID 34560124)
- CAT protein affects the reaction [[lead acetate results in increased abundance of the compound] which results in increased vacuole organization], in Brain, Vacuoles (PMID 34560124)
- [lead acetate results in increased abundance of the compound] which results in increased vacuole organization, in Brain, Vacuoles (PMID 34560124)
- SOD1 protein affects the reaction [[lead acetate results in increased abundance of the compound] which results in increased vacuole organization], in Brain, Vacuoles (PMID 34560124)

Compound: Lead (MeSH D007854)
